MNXR200263: reaction in the MetaNetX namespace

Reaction: CO2 (MNXM13) + [CorK polyketide synthase] intermediate VII (MNXM1562812) = [CorK polyketide synthase] intermediate VI (MNXM1562811) + H(+) (MNXM1)
Mass and charge balanced.
EC numbers: 4.1.1.ai

The same reaction in each source database:
- MetaCyc RXN-23757: [CorK polyketide synthase] intermediate VI + H+ => [CorK polyketide synthase] intermediate VII + CO2
